Mianserin Predicted Metabolism Pathway (SMP0174865, PW176548)

Organism: Homo sapiens
Category: Metabolic

Summary
Metabolites of Mianserin are predicted with biotransformer.

Proteins
Cytochrome P450 3A4 (CYP3A4, P08684)

Compounds and other labels in the diagram
Liver; Mianserin

References
PMID 35536252, PMID 11181494, PMID 3460094, PMID 3267210